MNXR174012: S-adenosyl-L-methionine:phosphatidylethanolamine N-methyltransferase

Reaction: S-adenosyl-L-homocysteine + H(+) + a 1,2-diacyl-sn-glycero-3-phospho-N-methylethanolamine = L-1-PHOSPHATIDYL-ETHANOLAMINE + S-adenosyl-L-methionine
Mass and charge balanced.
Compounds:
- S-adenosyl-L-homocysteine (MNXM1102167; chebi:57856), C14H20N6O5S, charge 0, SMILES NC1=NC=NC2=C1N=CN2[C@@H]1O[C@H](CSCC[C@H]([NH3+])C(=O)[O-])[C@@H](O)[C@H]1O
- H(+) (MNXM1; mnx:PROTON), H, charge 1, SMILES [H+]
- a 1,2-diacyl-sn-glycero-3-phospho-N-methylethanolamine (MNXM32126; chebi:64573), C8H14NO8P*2, charge 0, SMILES [*]C(=O)OC[C@H](COP(=O)([O-])OCC[NH2+]C)OC([*])=O
- L-1-PHOSPHATIDYL-ETHANOLAMINE (MNXM1108119; seedM:cpd27339), C7H12NO8P*2, charge 0, SMILES [*]C(=O)OC[C@H](COP(=O)([O-])OCC[NH3+])OC([*])=O
- S-adenosyl-L-methionine (MNXM1363767; chebi:59789), C15H23N6O5S, charge 1, SMILES C[S+](CC[C@H]([NH3+])C(=O)[O-])C[C@H]1O[C@@H](N2C=NC3=C2N=CN=C3N)[C@H](O)[C@@H]1O
EC numbers: 2.1.1.17 (phosphatidylethanolamine N-methyltransferase)

The same reaction in each source database:
- ModelSEED rxn17417 (S-adenosyl-L-methionine:phosphatidylethanolamine N-methyltransferase; 2.1.1.17-RXN.c; LMTase; PEMT; lipid methyl transferase; phosphatidylethanolamine N-methyltransferase; phosphatidylethanolamine methyltransferase; phosphatidylethanolamine-N-methylase; phosphatidylethanolamine-S-adenosylmethionine methyltransferase): S-Adenosyl-L-methionine + L-1-PHOSPHATIDYL-ETHANOLAMINE = S-Adenosyl-homocysteine + H+ + CPD-405
- ModelSEED rxn17418 (S-adenosyl-L-methionine:phosphatidylethanolamine N-methyltransferase; 2.1.1.17-RXN.r; LMTase; PEMT; lipid methyl transferase; phosphatidylethanolamine N-methyltransferase; phosphatidylethanolamine methyltransferase; phosphatidylethanolamine-N-methylase; phosphatidylethanolamine-S-adenosylmethionine methyltransferase): S-Adenosyl-L-methionine + L-1-PHOSPHATIDYL-ETHANOLAMINE = S-Adenosyl-homocysteine + H+ + CPD-405
